A KEGG ortholog group

Name of this ortholog: SAYSvFN domain-containing protein 1
KEGG ortholog K29086
Symbol: SAYSD1

[Genes in model organisms]
- Drosophila melanogaster (fruit fly): Saysd1
- Rattus norvegicus (rat): Saysd1
